# KEOPS tRNA N6-adenosine threonylcarbamoyltransferase complex
Organism: Homo sapiens
Complex Portal accession: CPX-2252
Also called: TCTC complex; Threonyl-carbamoyl transferase complex; Kinase, endopeptidase and other proteins of small size/endopeptidase-like and kinase associated to transcribed chromatin complex; EKC/KEOPS complex
Assembly: Heteropentamer

Catalyses the transfer of the threonylcarbamoyl-moiety of threonylcarbamoyladenylate (TCA) onto A37 of substrate tRNA in the cytoplasm. The N6-threonylcarbamoyladenosine (t6A) modification is present at position 37 of tRNAs that recognize ANN-codons, with N being any nucleotide, enhancing the codon-anti-codon interaction and is required for recognition of the AUG start codon. The modification is thus important for maintaining translational fidelity and also appears to play a role in transcription and telomere homeostasis.

Gene Ontology: maintenance of translational fidelity (GO:1990145); N(6)-L-threonylcarbamoyladenine synthase activity (GO:0061711); EKC/KEOPS complex (GO:0000408)

Components:
1. divalent metal cation (CHEBI:60240)
2. LAGE3 (EKC/KEOPS complex subunit LAGE3, UniProt Q14657), 1 copy
3. TP53RK (EKC/KEOPS complex subunit TP53RK, UniProt Q96S44), 1 copy
4. GON7 (EKC/KEOPS complex subunit GON7, UniProt Q9BXV9), 1 copy
5. OSGEP (tRNA N6-adenosine threonylcarbamoyltransferase, UniProt Q9NPF4), 1 copy
6. TPRKB (EKC/KEOPS complex subunit TPRKB, UniProt Q9Y3C4), 1 copy

Disease: Galloway syndrome is characterized by the association of nephrotic syndrome and central nervous system anomalies. [ Orphanet : 2065 ]
EC: 2.3.1.234, 2.7.11.1
Rhea reactions: RHEA:17989, RHEA:46608, RHEA:37059
Reactome: R-HSA-6784495
PDB structures: 6gwj, 6WQX
Evidence: biological system reconstruction evidence based on inference from background scientific knowledge used in manual assertion (ECO:0005547)
References: PMID 27903914, PMID 31481669, PMID 34614169, PMID 33547416